MNXR200304: reaction in the MetaNetX namespace

Reaction: diphosphate (MNXM11) + a [SimA NRPS]-intermediate 9 (MNXM1563122) + H(+) (MNXM1) + AMP (MNXM728294) = a [SimA NRPS]-intermediate 8 (MNXM1563121) + L-valine (MNXM199) + ATP (MNXM3)
Mass and charge balanced.
EC numbers: 6.2.1

The same reaction in each source database:
- MetaCyc RXN-23803: ATP + L-valine + a [SimA NRPS]-intermediate 8 => a [SimA NRPS]-intermediate 9 + AMP + diphosphate + H+
